Iws1 mouse PMID:30208029
GO-CAM causal activity model. Organism: Mus musculus.

Activities:
1. activity of Iws1 [direct assay: PMID 30208029]
   occurs in: nucleus [PMID 30208029]

2. activity of Iws1 [mutant phenotype: PMID 30208029]
   is causally upstream of or within in utero embryonic development [mutant phenotype: PMID 30208029]

Gene products: Iws1